RPL19B (SGD:S000000123)
Organism: Saccharomyces cerevisiae S288C
Type: Gene Ontology causal activity model

Annotated activities:
- RPL19B acts in cytoplasmic translation [curator inference: PMID 11983894]
- RPL19B has structural constituent of ribosome [curator inference: PMID 11983894]
Other statements:
- RPL19B (part of cytosolic large ribosomal subunit) [direct assay: PMID 11983894]